EC 1.7.1.B3: aromatic nitroreductase [NADPH] (BRENDA)
Synonyms: NfsA, oxygen-insensitive nitroreductase (NADPH)
KEGG pathways: Microbial metabolism in diverse environments; Nitrotoluene degradation

Protein:
- Escherichia coli, Bacillus subtilis, Bacillus subtilis ISW 1214 [Valiauga 2017, Zenno 1998, Valiauga 2018]
- GL50803_0017150 (A8BSH8) (cf. EC 1.6.5.5); Giardia intestinalis [Mueller 2021]
- nfsA (P17117); Escherichia coli [Yang 2013, Green 2013, Bai 2015]

Reaction and mechanism:
- an aromatic amine + 3 NADP+ + 2 H2O = an aromatic nitrate + 3 NADPH + 3 H+ (catalytic mechanism analysis, two (four)-electron reduction of nitrobenzenes and single-step (H-) hydride transfer mechanism. NfsA follows a ping-pong mechanism, overview); Escherichia coli [Valiauga 2017]
- an aromatic amine + 3 NADP+ + 2 H2O = an aromatic nitrate + 3 NADPH + 3 H+ (the enzyme catalysis obeys the ping-pong Bi-Bi kinetic mechanism with substrate FMN as well as substrate nitrofurazone, but upon coupling with the bioluminescent reaction of luciferase, it changes to the sequential mechanism); Bacillus subtilis [Zenno 1998]
- an aromatic amine + 3 NADP+ + 2 H2O = an aromatic nitrate + 3 NADPH + 3 H+ (the enzyme uses NADPH as the hydrogen donor to catalyze the reduction of a nitro group by a ping-pong Bi-Bi kinetic mechanism); Escherichia coli [Yang 2013]

Natural substrates and products:
- 2,4,6-trinitrophenyl N-methylnitramine + 4 NADPH + H+ -> ?; Escherichia coli [Valiauga 2018]
- 2,4,6-trinitrotoluene + 2 NADPH + H+ -> ?; Escherichia coli [Valiauga 2018]
- 2,4,6-trinitrotoluene + NADPH + H+ -> 4-hydroxylamino-2,6-dinitrotoluene + NADP+ + H2O; Escherichia coli [Bai 2015]
- 4-nitroacetophenone + NADPH + H+ -> ?; Escherichia coli [Valiauga 2018]
- 4-nitrobenzoic acid + NADPH + H+ -> ?; Escherichia coli [Valiauga 2018]
- nitrobenzene + NADPH + H+ -> ?; Escherichia coli [Valiauga 2018]
- nitrofurazone + NADPH + H+ -> 5-(hydroxyamino)furan-2-carbaldehyde semicarbazone + NADP+ + H2O; Bacillus subtilis [Zenno 1998]

Substrates and products:
- NADPH-dependent reduction of quinones, cf. EC 1.6.5.5, and nitroaromatic compounds by NfsA, overview. The reactivity of nitroaromatic compounds (log kcat/Km) follows a linear dependence on their single-electron reduction potential, indicating a limited role for compound structure or active site flexibility in their reactivity. The reactivity of quinones is lower than that of nitroaromatics having similar single-electron reduction potential values, except for the significantly enhanced reactivity of 2-OH-1,4-naphthoquinones. The reduction of quinones by NfsA is most consistent with a single-step (H-) hydride transfer mechanism, quantitative analysis of two-electron reduction of quinones and nitroaromatics, overview; Escherichia coli [Valiauga 2017]
- NfsA has a broad substrate spectrum. Various nitroaromatic substrates, including 5-(aziridin-1-yl)-2,4-dinitrobenzamide (CB1954), 2,4,6-trinitrotoluene (TNT), and 2,4-dinitrotoluene (2,4-DNT), can serve as substrates; Escherichia coli [Yang 2013]
- an intrinsically oxygen-insensitive nature of the two-electron reduction mechanism; Escherichia coli [Green 2013]
- coenzyme Q and tetracycline may be used as electron acceptors, but with much lower specific activities than menadione, cf EC 1.6.5.5. Nitro compounds dinitrotoluene, 7-nitrocoumarin, and metronidazole can be used as electron acceptors; Giardia intestinalis, Giardia intestinalis ATCC 50803 [Mueller 2021]
- no activity with 2,4-diamino-6-nitrotoluene and 2,6-diamino-4-nitrotoluene; Escherichia coli [Bai 2015]
- the enzyme reduces both nitrofurazone and FMN effectively, see for EC 1.5.1.38, it is bifunctional as flavin reductase and nitroreductase. Two different FMN molecules are involved in the FMN reduction process: FMN tightly associated to the enzyme as prosthetic group and FMN as a substrate. The enzyme is also active with FAD, riboflavin, and lumiflavin, the two latter give the highest activity; Bacillus subtilis [Zenno 1998]
- 2,4,6-trinitrotoluene + NADPH + H+ -> 4-hydroxylamino-2,6-dinitrotoluene + NADP+ + H2O (i.e. TNT, NfsA reduces TNT to the para isomer 4-hydroxylamino-2,6-dinitrotoluene more easily than the ortho isomer 2-hydroxylamino-4,6-dinitrotoluene); Escherichia coli [Bai 2015]
- 2,4,6-trinitrotoluene + NADPH + H+ -> ? + NADP+ + H2O; Escherichia coli [Valiauga 2017, Yang 2013]
- 2,4-dinitrotoluene + NADPH + H+ -> ? + NADP+ + H2O; Escherichia coli [Yang 2013]
- 2-amino-4,6-dinitrotoluene + NADPH + H+ -> ? + NADP+ + H2O; Escherichia coli [Bai 2015]
- 4-amino-2,6-dinitrotoluene + NADPH + H+ -> ? + NADP+ + H2O; Escherichia coli [Bai 2015]
- 5-(aziridin-1-yl)-2,4-dinitrobenzamide + NADPH + H+ -> ? + NADP+ (i.e. CB1954, an aziridinyl dinitrobenzamide prodrug); Escherichia coli [Valiauga 2017, Yang 2013, Green 2013]
- 7-nitrocoumarin + 3 NADPH + 3 H+ -> 7-aminocoumarin + 3 NADP+; Giardia intestinalis, Giardia intestinalis ATCC 50803 [Mueller 2021]
- m-dinitrobenzene + NADPH + H+ -> ? + NADP+; Escherichia coli [Valiauga 2017]
- methyl 4-nitrobenzoate + NADPH + H+ -> ? + NADP+ + H2O; Bacillus subtilis [Zenno 1998]
- nifuroxime + NADPH + H+ -> ? + NADP+; Escherichia coli [Valiauga 2017]
- nitro-CBI-5-[(dimethylamino)ethoxy]indole + NAD(P)H + H+ -> ? + NAD(P)+ (a nitro-CBI prodrug, low activity); Escherichia coli [Green 2013]
- nitrobenzene + NADPH + H+ -> ? + NADP+; Escherichia coli [Valiauga 2017]
- nitrofurantoin + NADPH + H+ -> ? + NADP+; Escherichia coli [Valiauga 2017]
- nitrofurazone + NADPH + H+ -> 5-(hydroxyamino)furan-2-carbaldehyde semicarbazone + NADP+ + H2O; Escherichia coli [Yang 2013]
- o-dinitrobenzene + NADPH + H+ -> ? + NADP+; Escherichia coli [Valiauga 2017]
- p-dinitrobenzene + NADPH + H+ -> ? + NADP+; Escherichia coli [Valiauga 2017]
- p-nitroacetophenone + NADPH + H+ -> ? + NADP+; Escherichia coli [Valiauga 2017]
- p-nitrobenzaldehyde + NADPH + H+ -> ? + NADP+; Escherichia coli [Valiauga 2017]
- p-nitrobenzoic acid + NADPH + H+ -> ? + NADP+; Escherichia coli [Valiauga 2017]
- tetryl + NADPH + H+ -> ? + NADP+; Escherichia coli [Valiauga 2017]

Cofactors:
- NADPH is much more effective than NADH; Bacillus subtilis [Zenno 1998]
- FMN (a flavoenzyme which contains FMN as the prosthetic group); Escherichia coli [Yang 2013]
- FMN (prosthetic group involved in the reaction); Escherichia coli [Valiauga 2017]
- FMN (tightly associated to, two different FMN molecules are involved in the FMN reduction process: FMN tightly associated to the enzyme as prosthetic group and FMN as a substrate); Bacillus subtilis [Zenno 1998]
- NADPH; Escherichia coli [Valiauga 2017, Yang 2013, Bai 2015]
- NADPH (dependent on); Bacillus subtilis [Zenno 1998]
- NADPH (recombinant enzyme largely prefers NADPH to NADH); Giardia intestinalis [Mueller 2021]

Inhibitors (-):
- the enzyme is O2-insensitive; Escherichia coli [Yang 2013]
- ascorbate; Escherichia coli [Valiauga 2018]
- dicoumarol (inhibits Escherichia coli enzyme NfsB far more strongly than enzyme NfsA, by acting as a competitive inhibitor towards NADPH, uncompetitive towards substrate tetryl); Escherichia coli [Valiauga 2017]
- NADP+ (inhibition of NfsA-catalyzed tetryl reduction by NADP+); Escherichia coli [Valiauga 2017]

Ki:
- inhibition kinetics; Escherichia coli [Valiauga 2017]
- 0.018 mM for dicoumarol (pH 7.0, 25°C); Escherichia coli [Valiauga 2017]

KM:
- Michaelis-Menten steady-state kinetics; Escherichia coli [Yang 2013]
- Michaelis-Menten steady-state kinetics of recombinant His6-tagged enzyme; Escherichia coli [Bai 2015]
- Michaelis-Menten steady-state kinetics. For NfsA the oxidative half-reaction (i.e., the reoxidation of FMNH by the oxidant substrate) is a rate-limiting step, because the values of kcat at infinite concentrations of tetryl or 2,4,6-trinitrotoluene are substantially lower than the lowest rate of the reductive half reaction (the reduction of FMN by NADPH) measured in the preliminary rapid reaction experiments. Stopped-flow and single-turnover measurements; Escherichia coli [Valiauga 2017]
- enzyme kinetic analysis, overview; Bacillus subtilis [Zenno 1998]
- 0.00085 mM for NADPH (pH 7.0, 23°C, recombinant enzyme, with nitrofurazone); Bacillus subtilis [Zenno 1998]
- 0.011 mM for tetryl (pH 7.0, 25°C); Escherichia coli [Valiauga 2017]
- 0.012 mM for nitrofurazone (recombinant wild-type enzyme, pH 7.0, 22°C); Escherichia coli [Yang 2013]
- 0.013 mM for 2,4,6-trinitrotoluene (recombinant mutant F46Y, pH 7.0, 22°C); Escherichia coli [Yang 2013]
- 0.0163 mM for nitrofurazone (pH 7.0, 23°C, recombinant enzyme); Bacillus subtilis [Zenno 1998]
- 0.018 mM for o-dinitrobenzene (pH 7.0, 25°C); Escherichia coli [Valiauga 2017]
- 0.019 mM for Nitrofurantoin (pH 7.0, 25°C); Escherichia coli [Valiauga 2017]
- 0.02 mM for 2,4,6-trinitrotoluene (recombinant mutant F46Y, pH 7.0, 22°C); Escherichia coli [Yang 2013]
- 0.022 mM for nitrofurazone (recombinant mutant F46Y, pH 7.0, 22°C); Escherichia coli [Yang 2013]
- 0.023 mM for nitrofurazone (recombinant mutant F46Y, pH 7.0, 22°C); Escherichia coli [Yang 2013]
- 0.029 mM for 2,4,6-trinitrotoluene (pH 7.0, 37°C, recombinant His6-tagged enzyme); Escherichia coli [Bai 2015]
- 0.029 mM for 2,4,6-trinitrotoluene (recombinant wild-type enzyme, pH 7.0, 22°C); Escherichia coli [Yang 2013]
- 0.031 mM for nifuroxime (pH 7.0, 25°C); Escherichia coli [Valiauga 2017]
- 0.033 mM for 2,4,6-trinitrotoluene (pH 7.0, 25°C); Escherichia coli [Valiauga 2017]
- 0.037 mM for p-dinitrobenzene (pH 7.0, 25°C); Escherichia coli [Valiauga 2017]
- 0.046 mM for m-dinitrobenzene (pH 7.0, 25°C); Escherichia coli [Valiauga 2017]
- 0.049 mM for NADPH (recombinant mutant F46Y, pH 7.0, 22°C); Escherichia coli [Yang 2013]
- 0.054 mM for NADPH (recombinant mutant F46Y, pH 7.0, 22°C); Escherichia coli [Yang 2013]
- 0.064 mM for nitrofurazone (recombinant mutant F46Y, pH 7.0, 22°C); Escherichia coli [Yang 2013]
- 0.085 mM for NADPH (recombinant mutant F46Y, pH 7.0, 22°C); Escherichia coli [Yang 2013]
- 0.085 mM for NADPH (recombinant wild-type enzyme, pH 7.0, 22°C); Escherichia coli [Yang 2013]
- 0.17 mM for p-nitrobenzaldehyde (pH 7.0, 25°C); Escherichia coli [Valiauga 2017]
- 0.176 mM for 2,4-dinitrotoluene (recombinant wild-type enzyme, pH 7.0, 22°C); Escherichia coli [Yang 2013]
- 0.206 mM for 2,4-dinitrotoluene (recombinant mutant F46Y, pH 7.0, 22°C); Escherichia coli [Yang 2013]
- 0.23 mM for 5-(aziridin-1-yl)-2,4-dinitrobenzamide (pH 7.0, 25°C); Escherichia coli [Valiauga 2017]
- 0.313 mM for 2,4-dinitrotoluene (recombinant mutant F46Y, pH 7.0, 22°C); Escherichia coli [Yang 2013]
- 0.322 mM for 5-(aziridin-1-yl)-2,4-dinitrobenzamide (recombinant mutant F46Y, pH 7.0, 22°C); Escherichia coli [Yang 2013]
- 0.3257 mM for 2-amino-4,6-dinitrotoluene (pH 7.0, 37°C, recombinant His6-tagged enzyme); Escherichia coli [Bai 2015]
- 0.327 mM for 5-(aziridin-1-yl)-2,4-dinitrobenzamide (recombinant wild-type enzyme, pH 7.0, 22°C); Escherichia coli [Yang 2013]
- 0.332 mM for 5-(aziridin-1-yl)-2,4-dinitrobenzamide (recombinant mutant F46Y, pH 7.0, 22°C); Escherichia coli [Yang 2013]
- 0.366 mM for 2,4-dinitrotoluene (recombinant mutant F46Y, pH 7.0, 22°C); Escherichia coli [Yang 2013]
- 0.39 mM for p-nitroacetophenone (pH 7.0, 25°C); Escherichia coli [Valiauga 2017]
- 0.487 mM for 5-(aziridin-1-yl)-2,4-dinitrobenzamide (recombinant mutant F46Y, pH 7.0, 22°C); Escherichia coli [Yang 2013]
- 0.6427 mM for 4-amino-2,6-dinitrotoluene (pH 7.0, 37°C, recombinant His6-tagged enzyme); Escherichia coli [Bai 2015]
- 1.5 mM for nitrobenzene (pH 7.0, 25°C); Escherichia coli [Valiauga 2017]
- 2.5 mM for p-nitrobenzoic acid (pH 7.0, 25°C); Escherichia coli [Valiauga 2017]

kcat:
- 0.46 s-1 for NADPH (recombinant mutant F46Y, pH 7.0, 22°C); Escherichia coli [Yang 2013]
- 0.67 s-1 for 2,4,6-trinitrotoluene (recombinant mutant F46Y, pH 7.0, 22°C); Escherichia coli [Yang 2013]
- 0.7 s-1 for 2,4-dinitrotoluene (recombinant mutant F46Y, pH 7.0, 22°C); Escherichia coli [Yang 2013]
- 0.78 s-1 for NADPH (recombinant mutant F46Y, pH 7.0, 22°C); Escherichia coli [Yang 2013]
- 0.8 s-1 for nitrofurazone (recombinant mutant F46Y, pH 7.0, 22°C); Escherichia coli [Yang 2013]
- 1.05 s-1 for 4-amino-2,6-dinitrotoluene (pH 7.0, 37°C, recombinant His6-tagged enzyme); Escherichia coli [Bai 2015]
- 1.08 s-1 for 5-(aziridin-1-yl)-2,4-dinitrobenzamide (recombinant mutant F46Y, pH 7.0, 22°C); Escherichia coli [Yang 2013]
- 1.82 s-1 for nitrofurazone (recombinant mutant F46Y, pH 7.0, 22°C); Escherichia coli [Yang 2013]
- 110 s-1 for 2,4,6-trinitrophenyl N-methylnitramine (at pH 7.0 and 25°C); Escherichia coli [Valiauga 2018]
- 12.36 s-1 for 2-amino-4,6-dinitrotoluene (pH 7.0, 37°C, recombinant His6-tagged enzyme); Escherichia coli [Bai 2015]
- 135.1 s-1 for 2,4,6-trinitrotoluene (at pH 7.0 and 25°C); Escherichia coli [Valiauga 2018]
- 136 s-1 for Nitrofurantoin (pH 7.0, 25°C); Escherichia coli [Valiauga 2017]
- 14 s-1 for nitrobenzene (pH 7.0, 25°C); Escherichia coli [Valiauga 2017]
- 14.2 s-1 for nitrobenzene (at pH 7.0 and 25°C); Escherichia coli [Valiauga 2018]
- 15 s-1 for 5-(aziridin-1-yl)-2,4-dinitrobenzamide (pH 7.0, 25°C); Escherichia coli [Valiauga 2017]
- 15.73 s-1 for nitrofurazone (recombinant mutant F46Y, pH 7.0, 22°C); Escherichia coli [Yang 2013]
- 16.3 s-1 for NADPH (recombinant wild-type enzyme, pH 7.0, 22°C); Escherichia coli [Yang 2013]
- 17.31 s-1 for 2,4-dinitrotoluene (recombinant mutant F46Y, pH 7.0, 22°C); Escherichia coli [Yang 2013]
- 180 s-1 for nifuroxime (pH 7.0, 25°C); Escherichia coli [Valiauga 2017]
- 19.37 s-1 for nitrofurazone (recombinant wild-type enzyme, pH 7.0, 22°C); Escherichia coli [Yang 2013]
- 2.99 s-1 for 5-(aziridin-1-yl)-2,4-dinitrobenzamide (recombinant mutant F46Y, pH 7.0, 22°C); Escherichia coli [Yang 2013]
- 24.27 s-1 for 5-(aziridin-1-yl)-2,4-dinitrobenzamide (recombinant mutant F46Y, pH 7.0, 22°C); Escherichia coli [Yang 2013]
- 24.94 s-1 for 2,4-dinitrotoluene (recombinant wild-type enzyme, pH 7.0, 22°C); Escherichia coli [Yang 2013]
- 27 s-1 for p-dinitrobenzene (pH 7.0, 25°C); Escherichia coli [Valiauga 2017]
- 27.06 s-1 for 2,4,6-trinitrotoluene (recombinant mutant F46Y, pH 7.0, 22°C); Escherichia coli [Yang 2013]
- 3.64 s-1 for 2,4-dinitrotoluene (recombinant mutant F46Y, pH 7.0, 22°C); Escherichia coli [Yang 2013]
- 30 s-1 for p-nitrobenzaldehyde (pH 7.0, 25°C); Escherichia coli [Valiauga 2017]
- 36.64 s-1 for 5-(aziridin-1-yl)-2,4-dinitrobenzamide (recombinant wild-type enzyme, pH 7.0, 22°C); Escherichia coli [Yang 2013]
- 4.95 s-1 for 2,4,6-trinitrotoluene (recombinant mutant F46Y, pH 7.0, 22°C); Escherichia coli [Yang 2013]
- 55 s-1 for m-dinitrobenzene (pH 7.0, 25°C); Escherichia coli [Valiauga 2017]
- 56.2 s-1 for 2,4,6-trinitrotoluene (pH 7.0, 37°C, recombinant His6-tagged enzyme); Escherichia coli [Bai 2015]
- 56.21 s-1 for 2,4,6-trinitrotoluene (recombinant wild-type enzyme, pH 7.0, 22°C); Escherichia coli [Yang 2013]
- 59 s-1 for p-nitroacetophenone (pH 7.0, 25°C); Escherichia coli [Valiauga 2017]
- 59.4 s-1 for 4-Nitroacetophenone (at pH 7.0 and 25°C); Escherichia coli [Valiauga 2018]
- 60 s-1 for o-dinitrobenzene (pH 7.0, 25°C); Escherichia coli [Valiauga 2017]
- 64 s-1 for p-nitrobenzoic acid (pH 7.0, 25°C); Escherichia coli [Valiauga 2017]
- 64.3 s-1 for 4-nitrobenzoic acid (at pH 7.0 and 25°C); Escherichia coli [Valiauga 2018]
- 85 s-1 for tetryl (pH 7.0, 25°C); Escherichia coli [Valiauga 2017]
- 89 s-1 for 2,4,6-trinitrotoluene (pH 7.0, 25°C); Escherichia coli [Valiauga 2017]
- 9.01 s-1 for NADPH (recombinant mutant F46Y, pH 7.0, 22°C); Escherichia coli [Yang 2013]

kcat/KM:
- 1.5 mM-1 s-1 for nitrobenzene (at pH 7.0 and 25°C); Escherichia coli [Valiauga 2018]
- 1.6 mM-1 s-1 for 4-amino-2,6-dinitrotoluene (pH 7.0, 37°C, recombinant His6-tagged enzyme); Escherichia coli [Bai 2015]
- 10 mM-1 s-1 for nitrofurazone (recombinant mutant F46Y, pH 7.0, 22°C); Escherichia coli [Yang 2013]
- 112 mM-1 s-1 for 5-(aziridin-1-yl)-2,4-dinitrobenzamide (recombinant wild-type enzyme, pH 7.0, 22°C); Escherichia coli [Yang 2013]
- 1195.7 mM-1 s-1 for m-dinitrobenzene (pH 7.0, 25°C); Escherichia coli [Valiauga 2017]
- 12 mM-1 s-1 for 2,4-dinitrotoluene (recombinant mutant F46Y, pH 7.0, 22°C); Escherichia coli [Yang 2013]
- 1350 mM-1 s-1 for 2,4,6-trinitrotoluene (recombinant mutant F46Y, pH 7.0, 22°C); Escherichia coli [Yang 2013]
- 142 mM-1 s-1 for 2,4-dinitrotoluene (recombinant wild-type enzyme, pH 7.0, 22°C); Escherichia coli [Yang 2013]
- 150 mM-1 s-1 for 4-Nitroacetophenone (at pH 7.0 and 25°C); Escherichia coli [Valiauga 2018]
- 151.3 mM-1 s-1 for p-nitroacetophenone (pH 7.0, 25°C); Escherichia coli [Valiauga 2017]
- 16 mM-1 s-1 for NADPH (recombinant mutant F46Y, pH 7.0, 22°C); Escherichia coli [Yang 2013]
- 1610 mM-1 s-1 for nitrofurazone (recombinant wild-type enzyme, pH 7.0, 22°C); Escherichia coli [Yang 2013]
- 167 mM-1 s-1 for NADPH (recombinant mutant F46Y, pH 7.0, 22°C); Escherichia coli [Yang 2013]
- 176.5 mM-1 s-1 for p-nitrobenzaldehyde (pH 7.0, 25°C); Escherichia coli [Valiauga 2017]
- 191.7 mM-1 s-1 for NADPH (recombinant wild-type enzyme, pH 7.0, 22°C); Escherichia coli [Yang 2013]
- 1931 mM-1 s-1 for 2,4,6-trinitrotoluene (pH 7.0, 37°C, recombinant His6-tagged enzyme); Escherichia coli [Bai 2015]
- 1940 mM-1 s-1 for 2,4,6-trinitrotoluene (recombinant wild-type enzyme, pH 7.0, 22°C); Escherichia coli [Yang 2013]
- 2 mM-1 s-1 for 2,4-dinitrotoluene (recombinant mutant F46Y, pH 7.0, 22°C); Escherichia coli [Yang 2013]
- 2 mM-1 s-1 for 5-(aziridin-1-yl)-2,4-dinitrobenzamide (recombinant mutant F46Y, pH 7.0, 22°C); Escherichia coli [Yang 2013]
- 2.5 mM-1 s-1 for 4-nitrobenzoic acid (at pH 7.0 and 25°C); Escherichia coli [Valiauga 2018]
- 25.6 mM-1 s-1 for p-nitrobenzoic acid (pH 7.0, 25°C); Escherichia coli [Valiauga 2017]
- 250 mM-1 s-1 for 2,4,6-trinitrotoluene (recombinant mutant F46Y, pH 7.0, 22°C); Escherichia coli [Yang 2013]
- 2697 mM-1 s-1 for 2,4,6-trinitrotoluene (pH 7.0, 25°C); Escherichia coli [Valiauga 2017]
- 2700 mM-1 s-1 for 2,4,6-trinitrotoluene (at pH 7.0 and 25°C); Escherichia coli [Valiauga 2018]
- 3333.3 mM-1 s-1 for o-dinitrobenzene (pH 7.0, 25°C); Escherichia coli [Valiauga 2017]
- 38 mM-1 s-1 for 2-amino-4,6-dinitrotoluene (pH 7.0, 37°C, recombinant His6-tagged enzyme); Escherichia coli [Bai 2015]
- 5 mM-1 s-1 for NADPH (recombinant mutant F46Y, pH 7.0, 22°C); Escherichia coli [Yang 2013]
- 50 mM-1 s-1 for 2,4,6-trinitrotoluene (recombinant mutant F46Y, pH 7.0, 22°C); Escherichia coli [Yang 2013]
- 5806.5 mM-1 s-1 for nifuroxime (pH 7.0, 25°C); Escherichia coli [Valiauga 2017]
- 65.2 mM-1 s-1 for 5-(aziridin-1-yl)-2,4-dinitrobenzamide (pH 7.0, 25°C); Escherichia coli [Valiauga 2017]
- 7157.9 mM-1 s-1 for Nitrofurantoin (pH 7.0, 25°C); Escherichia coli [Valiauga 2017]
- 720 mM-1 s-1 for nitrofurazone (recombinant mutant F46Y, pH 7.0, 22°C); Escherichia coli [Yang 2013]
- 729.7 mM-1 s-1 for p-dinitrobenzene (pH 7.0, 25°C); Escherichia coli [Valiauga 2017]
- 75 mM-1 s-1 for 5-(aziridin-1-yl)-2,4-dinitrobenzamide (recombinant mutant F46Y, pH 7.0, 22°C); Escherichia coli [Yang 2013]
- 7727.27 mM-1 s-1 for tetryl (pH 7.0, 25°C); Escherichia coli [Valiauga 2017]
- 7900 mM-1 s-1 for 2,4,6-trinitrophenyl N-methylnitramine (at pH 7.0 and 25°C); Escherichia coli [Valiauga 2018]
- 80 mM-1 s-1 for nitrofurazone (recombinant mutant F46Y, pH 7.0, 22°C); Escherichia coli [Yang 2013]
- 84 mM-1 s-1 for 2,4-dinitrotoluene (recombinant mutant F46Y, pH 7.0, 22°C); Escherichia coli [Yang 2013]
- 9 mM-1 s-1 for 5-(aziridin-1-yl)-2,4-dinitrobenzamide (recombinant mutant F46Y, pH 7.0, 22°C); Escherichia coli [Yang 2013]
- 9.3 mM-1 s-1 for nitrobenzene (pH 7.0, 25°C); Escherichia coli [Valiauga 2017]

Specific activity:
- 0.1 µmol/min/mg (purified recombinant mutant F46A, pH 7.0, 22°C, substrate nitrofurazone); Escherichia coli [Yang 2013]
- 0.29 µmol/min/mg (purified recombinant mutant F46N, pH 7.0, 22°C, substrate nitrofurazone); Escherichia coli [Yang 2013]
- 3.74 µmol/min/mg (purified recombinant mutant F46Y, pH 7.0, 22°C, substrate nitrofurazone); Escherichia coli [Yang 2013]
- 52.5 µmol/min/mg (purified recombinant untagged enzyme, pH 7.0, 23°C); Bacillus subtilis [Zenno 1998]
- 7.75 µmol/min/mg (purified recombinant wild-type enzyme, pH 7.0, 22°C, substrate nitrofurazone); Escherichia coli [Yang 2013]

Function:
- comparisons of the quantitative structure-activity relationships of single-electron reduction of quinones and nitroaromatic compounds by dehydrogenase (electron transferase) flavoenzymes, overview; Escherichia coli [Valiauga 2017]
- the enzyme crystal structure of NfsA, PDB ID 1F5V, is used for molecular ligand docking studies; Escherichia coli [Bai 2015]
- evolution (analysis of evolutionary or molecular mechanism of divergence of the nitroreductase/flavin reductase family, overview. The enzyme is similar to NfsA from Escherichia coli, overview); Bacillus subtilis [Zenno 1998]
- evolution (nitroreductases are a family of flavoproteins that catalyze the NAD(P)H-dependent reduction of nitro groups to hydroxylamino and/or amino groups on various nitro-substituted compounds); Escherichia coli [Bai 2015]
- physiological function (NfsA has potential applications in the biodegradation of nitroaromatic environment pollutants, e.g. explosives, and is also of interest for the anticancer strategy gene-directed enzyme prodrug therapy); Escherichia coli [Valiauga 2017]
- physiological function (enzyme is a flavoprotein with NADPH-dependent quinone reductase and nitroreductase activities); Giardia intestinalis [Mueller 2021]
- physiological function (residue Phe42 is critical for the catalytic activity of Escherichia coli major nitroreductase NfsA, Phe42 is important for maintaining NfsA activity and structure); Escherichia coli [Yang 2013]

Variants:
- F42A (site-directed mutagenesis, the mutant enzymes shows 99% reduced activity toward nitrofurazone compared to the wild-type, and loss of helix content); Escherichia coli [Yang 2013]
- F42N (site-directed mutagenesis, the mutant enzymes shows 96% reduced activity toward nitrofurazone compared to the wild-type, and loss of helix content); Escherichia coli [Yang 2013]
- F42Y (site-directed mutagenesis, the mutant enzymes shows 52% reduced activity toward nitrofurazone compared to the wild-type); Escherichia coli [Yang 2013]

Subunits:
- homodimer; Escherichia coli [Yang 2013]
- homodimer (2 * 28320, sequence calculation, 2 * 28000, recombinant untagged enzyme, SDS-PAGE); Bacillus subtilis [Zenno 1998]

Molecular weight:
- 53000 Da (recombinant untagged enzyme, gel filtration); Bacillus subtilis [Zenno 1998]

pH optimum:
- 7 (assay at); Escherichia coli, Bacillus subtilis [Valiauga 2017, Zenno 1998, Yang 2013, Bai 2015]

Temperature optimum:
- 22 °C (assay at room temperature); Escherichia coli [Yang 2013]
- 23 °C (assay at); Bacillus subtilis [Zenno 1998]
- 25 °C (assay at); Escherichia coli [Valiauga 2017]
- 37 °C (assay at); Escherichia coli [Bai 2015]

Oxidation stability:
- the enzyme is O2-insensitive; Escherichia coli [Yang 2013]

Cloning:
- gene ipa-43d, DNA and amino acid sequence determination and analysis, genetic structure and sequence comparison, recombinant overexpression in Escherichia coli J83; Bacillus subtilis [Zenno 1998]
- gene nfsA, recombinant expression of His6-tagged wild-type and mutant enzymes in Escherichia coli strain BL21(DE3), subcloning in Escherichia coli strain DH5alpha; Escherichia coli [Yang 2013]
- gene nfsA, recombinant expression of N-terminally His6-tagged enzyme in Escherichia coli strain BL21(DE3); Escherichia coli [Bai 2015]
- gene nfsA, recombinant overexpression in Escherichia coli reporter strain SOS-R2, which contains a lacZ reporter gene under control of the SOS responsive promoter sfiA, functional nitroreductase NfsA expression in human HCT-116 cells; Escherichia coli [Green 2013]

Purification:
- recombinant enzyme 23fold from Escherichia coli to homogeneity by dialysis, anion exchange chromatography, dialysis, two steps of Blue Sepharose affinity chromatography, and again dialysis; Bacillus subtilis [Zenno 1998]
- recombinant His6-tagged wild-type and mutant enzymes from Escherichia coli strain BL21(DE3) by nickel affinity chromatography; Escherichia coli [Yang 2013]
- recombinant N-terminally His6-tagged enzyme from Escherichia coli strain BL21(DE3) by nickel affinity chromatography to over 95% purity; Escherichia coli [Bai 2015]

Application:
- environmental protection (NfsA has potential applications in the biodegradation of nitroaromatic environment pollutants, e.g. explosives); Escherichia coli [Valiauga 2017]
- medicine (NfsA has potential applications in the anticancer strategy gene-directed enzyme prodrug therapy); Escherichia coli [Valiauga 2017]

Names used:
- cf. EC 1.5.1.30; Bacillus subtilis [Zenno 1998]
- cf. EC 1.6.5.5; Escherichia coli [Valiauga 2017]
- ipa-43d; Bacillus subtilis [Zenno 1998]
- NADPH-FMN reductase; Bacillus subtilis [Zenno 1998]
- NADPH-nitrofurazone reductase; Bacillus subtilis [Zenno 1998]
- NfrA1; Bacillus subtilis [Zenno 1998]
- NfsA; Escherichia coli [Valiauga 2017, Yang 2013, Green 2013, Bai 2015, Valiauga 2018]
- nitro/flavin reductase; Bacillus subtilis [Zenno 1998]
- nitrofurazone reductase; Escherichia coli [Yang 2013]
- nitroreductase A; Escherichia coli [Valiauga 2017, Green 2013]
- non-luminescent-bacterial NfsA/Frp-type enzyme; Bacillus subtilis [Zenno 1998]
- NR-A; Escherichia coli [Valiauga 2018]
- ORF 17150; Giardia intestinalis [Mueller 2021]
- oxygen-insensitive NAD(P)H:nitroreductases; Escherichia coli [Valiauga 2018]

References:
[Valiauga 2017] Valiauga, B.; Williams, E.M.; Ackerley, D.F.; Cenas, N. Reduction of quinones and nitroaromatic compounds by Escherichia coli nitroreductase A (NfsA) Characterization of kinetics and substrate specificity (2017), Arch. Biochem. Biophys., 614, 14-22 .
[Zenno 1998] Zenno, S.; Kobori, T.; Tanokura, M.; Saigo, K. Purification and characetrizatio of NfrA1, a Bacillus subtilis nitro/flavin reductase capable of interacting with the bacterial luciferase (1998), Biosci. Biotechnol. Biochem., 62, 1978-1987 .
[Yang 2013] Yang, J.; Zhan, J.; Bai, J.; Liu, P.; Xue, Y.; Yang, Q. Residue Phe42 is critical for the catalytic activity of Escherichia coli major nitroreductase NfsA (2013), Biotechnol. Lett., 35, 1693-1700 .
[Green 2013] Green, L.K.; Syddall, S.P.; Carlin, K.M.; Bell, G.D.; Guise, C.P.; Mowday, A.M.; Hay, M.P.; Smaill, J.B.; Patterson, A.V.; Ackerley, D.F. Pseudomonas aeruginosa NfsB and nitro-CBI-DEI - a promising enzyme/prodrug combination for gene directed enzyme prodrug therapy (2013), Mol. Cancer, 12, 58 .
[Bai 2015] Bai, J.; Yang, J.; Liu, P.; Yang, Q. Transformation pathway of 2,4,6-trinitrotoluene by Escherichia coli nitroreductases and improvement of activity using structure-based mutagenesis (2015), Process Biochem., 50, 705-711 .
[Valiauga 2018] Valiauga, B.; Miseviciene, L.; Rich, M.H.; Ackerley, D.F.; Sarlauskas, J.; Cenas, N. Mechanism of two-/four-electron reduction of nitroaromatics by oxygen-insensitive nitroreductases the role of a non-enzymatic reduction step (2018), Molecules, 23, 1672 .
[Mueller 2021] Mueller, J.; Heller, M.; Uldry, A.C.; Braga, S.; Mueller, N. Nitroreductase activites in Giardia lamblia ORF 17150 encodes a quinone reductase with nitroreductase activity (2021), Pathogens, 10, 129 .